EC 2.3.2.3: lysyltransferase

Class: Transferases (EC 2.-.-.-) > Acyltransferases (EC 2.3.-.-) > Aminoacyltransferases (EC 2.3.2.-)
Reaction catalysed:
- L-lysyl-tRNA(Lys) + a 1,2-diacyl-sn-glycero-3-phospho-(1'-sn-glycerol) = a 1,2-diacyl-sn-glycero-3-phospho-1'-(3'-O-L-lysyl)-sn-glycerol + tRNA(Lys)
Rhea reactions: L-lysyl-tRNA(Lys) + a 1,2-diacyl-sn-glycero-3-phospho-(1'-sn-glycerol) = a 1,2-diacyl-sn-glycero-3-phospho-1'-(3'-O-L-lysyl)-sn-glycerol + tRNA(Lys) (RHEA:10668)
Cofactors recorded on its proteins: Mg(2+) (26)

Swiss-Prot proteins (39 in 39 organisms):
- Bacillus subtilis (strain 168): mprF (C0H3X7)
- Gordonia bronchialis (strain ATCC 25592 / DSM 43247 / BCRC 13721 / JCM 3198 / KCTC 3076 / NBRC 16047 / NCTC 10667) (Rhodococcus bronchialis): lysX (D0LB45)
- Mycobacterium avium (strain 104): lysX (A0QHC4)
- Mycobacterium bovis (strain ATCC BAA-935 / AF2122/97): lysX (Q7VEV7)
- Mycobacterium bovis (strain BCG / Pasteur 1173P2): lysX (A1KJ57)
- Mycobacterium bovis (strain BCG / Tokyo 172 / ATCC 35737 / TMC 1019): lysX (C1ANR3)
- Mycobacterium leprae (strain Br4923): lysX (B8ZRJ4)
- Mycobacterium leprae (strain TN): lysX (Q9CC23)
- Mycobacterium marinum (strain ATCC BAA-535 / M): lysX (B2HR11)
- Mycobacterium sp. (strain JLS): lysX (A3Q0V0)
- Mycobacterium sp. (strain KMS): lysX (A1UHB3)
- Mycobacterium sp. (strain MCS): lysX (Q1B7P4)
- Mycobacterium tuberculosis (strain ATCC 25177 / H37Ra): lysX (A5U2Z7)
- Mycobacterium tuberculosis (strain ATCC 25618 / H37Rv): lysX (P9WFU7)
- Mycobacterium tuberculosis (strain CDC 1551 / Oshkosh): lysX (P9WFU6)
- Mycobacterium tuberculosis (strain F11): lysX (A5WMW1)
- Mycobacterium tuberculosis (strain KZN 1435 / MDR): lysX (C6DS31)
- Mycobacterium ulcerans (strain Agy99): lysX (A0PP57)
- Mycobacteroides abscessus (strain ATCC 19977 / DSM 44196 / CCUG 20993 / CIP 104536 / JCM 13569 / NCTC 13031 / TMC 1543 / L948) (Mycobacterium abscessus): lysX (B1MAX9)
- Mycolicibacterium gilvum (strain PYR-GCK) (Mycobacterium gilvum (strain PYR-GCK)): lysX (A4T9U2)
- Mycolicibacterium paratuberculosis (strain ATCC BAA-968 / K-10) (Mycobacterium paratuberculosis): lysX (Q740J9)
- Mycolicibacterium smegmatis (strain ATCC 700084 / mc(2)155) (Mycobacterium smegmatis): lysX (A0QYV1)
- Mycolicibacterium vanbaalenii (strain DSM 7251 / JCM 13017 / BCRC 16820 / KCTC 9966 / NRRL B-24157 / PYR-1) (Mycobacterium vanbaalenii): lysX (A1TAC7)
- Nocardia farcinica (strain IFM 10152): lysX (Q5Z3P6)
- Rhodococcus erythropolis (strain PR4 / NBRC 100887): lysX (C0ZL89)
- Rhodococcus jostii (strain RHA1): lysX (Q0SAA3)
- Rhodococcus opacus (strain B4): lysX (C1B7Z5)
- Staphylococcus aureus: mprF (Q9AIV3)
- Staphylococcus aureus (strain COL): mprF (Q5HG59)
- Staphylococcus aureus (strain MRSA252): mprF (Q6GH45)
- Staphylococcus aureus (strain MSSA476): mprF (Q6G9J9)
- Staphylococcus aureus (strain MW2): mprF (Q8NWU7)
- Staphylococcus aureus (strain Mu50 / ATCC 700699): mprF (Q99UB9)
- Staphylococcus aureus (strain N315): mprF (Q7A5R9)
- Staphylococcus aureus (strain NCTC 8325 / PS 47): mprF (Q2G2M2)
- Staphylococcus epidermidis (strain ATCC 12228 / FDA PCI 1200): mprF (Q8CPC0)
- Staphylococcus epidermidis (strain ATCC 35984 / DSM 28319 / BCRC 17069 / CCUG 31568 / BM 3577 / RP62A): mprF (Q5HPI1)
- Staphylococcus haemolyticus (strain JCSC1435): mprF (Q4L667)
- Staphylococcus xylosus: mprF (Q93QY7)
